MIBiG BGC0002853: azaserine

Organism: Streptomyces fragilis NBRC 12862 (NCBI taxon 67301)
Biosynthetic class: NRPS, Type VI
Locus: BEVZ01000003, positions 82300-110431. Evidence linking the locus to the compound: Heterologous expression [doi:10.1039/d3sc01906c]; Enzymatic assays [doi:10.1039/d3sc01906c]; Heterologous expression [doi:10.1038/s41586-023-06027-2]
Annotation: completeness complete, quality high, entry retired (validation failed).

Compounds
- azaserine: C5H7N3O4, 173.0437 Da; class Serine-derived; SMILES C([C@@H](C(=O)O)N)OC(=O)C=[N+]=[N-]; bioactivity: antibacterial at 50.0 µg/mL, antifungal at 250.0 µg/mL; structure evidence: NMR [doi:10.1039/d3sc01906c]; database ids pubchem:460129

References: doi:10.1039/d3sc01906c, doi:10.1038/s41586-023-06027-2, doi:10.1038/173072b0